# Dehydrogriseofulvin
KEGG compound C18838

[Properties]
  Formula: C17H15ClO6
  Exact mass: 350.0557
  Mol weight: 350.7504

[Pathways]
  Biosynthesis of antibiotics (map01130)

[Cross-references]
  PubChem: 124489512
  ChEBI: 81999
